A drug

## Properties
* Formula: C6500H10052N1724O2036S44
* Exact mass: 146244.3741
* Mol weight: 146334.63
* Type: Monoclonal antibody

## Efficacy
* Antineoplastic, Insulin-like growth factor 1 receptor antibody

## Targets
* IGF1R (CD221)

## Pathways of the targets
* Focal adhesion (hsa04510)
* Adherens junction (hsa04520)
* Pathways in cancer (hsa05200)

This drug is Cixutumumab (USAN).
KEGG drug D09328

## Classification
* Target-based classification of drugs > Protein kinases > Receptor tyrosine kinases (RTK) > INSR family > IGF1R (CD221)

## Comment
* Treatment of solid tumors

## Cross-references
* CAS: 947687-12-9
* PubChem: 96026008
